Pathway: L-arginine biosynthesis
Organism: Rhizobium etli (strain ATCC 51251 / DSM 11541 / JCM 21823 / NBRC 15573 / CFN 42)

Class: Amino-acid biosynthesis

Sub-pathway: L-arginine from L-ornithine and carbamoyl phosphate
Step 2 of 3: Argininosuccinate synthase, gene argG (RHE_CH03924), UniProt Q2K3B7, EC 6.3.4.5
  L-citrulline + L-aspartate + ATP = 2-(N(omega)-L-arginino)succinate + AMP + diphosphate + H(+) [RHEA:10932]
  Location: Cytoplasm
  Evidence for the pathway: by sequence model
Step 3 of 3: Argininosuccinate lyase, gene argH (RHE_CH03796), UniProt Q2K3P2, EC 4.3.2.1
  2-(N(omega)-L-arginino)succinate = fumarate + L-arginine [RHEA:24020]
  Location: Cytoplasm
  Evidence for the pathway: by sequence model

Sub-pathway: N(2)-acetyl-L-ornithine from L-glutamate
Step 2 of 4: Acetylglutamate kinase, gene argB (RHE_CH00428), UniProt Q2KD36, EC 2.7.2.8
  N-acetyl-L-glutamate + ATP = N-acetyl-L-glutamyl 5-phosphate + ADP [RHEA:14629]
  Location: Cytoplasm
  Evidence for the pathway: by sequence model
Step 3 of 4: N-acetyl-gamma-glutamyl-phosphate reductase, gene argC (RHE_CH01567), UniProt Q2K9W7, EC 1.2.1.38
  N-acetyl-L-glutamate 5-semialdehyde + phosphate + NADP(+) = N-acetyl-L-glutamyl 5-phosphate + NADPH + H(+) [RHEA:21588]
  Location: Cytoplasm
  Function: Catalyzes the NADPH-dependent reduction of N-acetyl-5-glutamyl phosphate to yield N-acetyl-L-glutamate 5-semialdehyde.
  Evidence for the pathway: by sequence model
